One subsystem of Swainston2016 - Reconstruction of human metabolic network (Recon 2.2) (BioModels MODEL1603150001), a genome-scale metabolic model of Homo sapiens: 10 reactions and 8 genes.

- L-ascorbate + 2 iron(3+) => 2 proton + dehydroascorbide(1-) + 2 iron(2+) in the extracellular space. Fe(III) reduction (ascorbate), encoded by CYBRD1. PMID 11230685, 12755454. stoichiometry unknown; inferred from EC1.16.1.7 NCD
- 2 5-aminolevulinic acid => 2 water + proton + porphobilinogen(1-) in the cytoplasm. porphobilinogen synthase (EC 4.2.1.24), encoded by ALAD.
- water + 4 porphobilinogen(1-) => 4 ammonium + preuroporphyrinogen(8-) in the cytoplasm. hydroxymethylbilane synthase (EC 4.3.1.8), encoded by HMBS. PMID 2875434.
- preuroporphyrinogen(8-) => water + uroporphyrinogen III(8-) in the cytoplasm. uroporphyrinogen-III synthase (EC 4.2.1.75), encoded by UROS. PMID 3174619.
- 4 proton + uroporphyrinogen III(8-) => 4 carbon dioxide + coproporphyrinogen III(4-) in the cytoplasm. uroporphyrinogen decarboxylase (uroporphyrinogen III) (EC 4.1.1.37), encoded by UROD. PMID 3015909. Acts on a number of porphyrinogens, r0606
- dioxygen + 2 proton + coproporphyrinogen III(4-) => 2 water + 2 carbon dioxide + protoporphyrinogen(2-) in the cytoplasm. coproporphyrinogen oxidase (O2 required) (EC 1.3.3.3), encoded by CPOX. PMID 8407975.
- protoporphyrinogen(2-) [cytoplasm] <=> protoporphyrinogen(2-) [mitochondrion]. protoporphyrinogen IX mitochondrial transport, no gene assigned. PMID 14623258. NCD. Benzodiazepine receptor PBR see also 17168567
- 3 dioxygen + 2 protoporphyrinogen(2-) => 6 water + 2 protoporphyrinate in the mitochondrion. protoporphyrinogen oxidase, mitochondrial (EC 1.3.3.4), encoded by PPOX. PMID 8771201.
- iron(2+) + protoporphyrinate => 2 proton + ferroheme b in the mitochondrion. Ferrochelatase, mitochondrial (EC 4.99.1.1), encoded by FECH. PMID 7983009.
- 5-aminolevulinic acid [cytoplasm] <=> 5-aminolevulinic acid [mitochondrion]. 5-Aminolevulinate mitochondrial transport, no gene assigned. PMID 10558864. NCD. Delta-aminolevulinic acid is produced in mitochondria then converted to PBG in the cytoplasm. Could not find anything on the transporter itself.

Subsystem: Heme synthesis